Reaction: 8,9-epoxy-(5Z,11Z,14Z)-eicosatrienoate [side 1] = 8,9-epoxy-(5Z,11Z,14Z)-eicosatrienoate [side 2]
Mass and charge balanced. Transport between compartments.

The same reaction in each source database:
- BiGG: 8,9-EET [extracellular] = 8,9-EET [cytosol]
- BiGG: 8,9-EET [model boundary] = 8,9-EET [extracellular]
- VMH: 8,9-EET [cytosol] => 8,9-EET [extracellular]

Names: Transport of 8, 9-EET, Diffusion; Exchange of 8, 9-EET

Source identifiers: BiGG C14769td1, BiGG EX_C14769_e, VMH C14769td1
MetaNetX MNXR154989
